Reaction: 3-hydroxy-3-methylbut-1-ene (MNXM19337) + NADP(+) (MNXM5) = H(+) (MNXM1) + (E)-2-pentenal (MNXM728410) + NADPH (MNXM738702)
Mass and charge balanced.

The same reaction in each source database:
- ModelSEED: NADP + methylbutenol = NADPH + H+ + (E)-2-penten-1-al

Names: alcohol dehydrogenase [NAD(P)+]; ALCOHOL-DEHYDROGENASE-NADP+-RXN.c.metaexp.CPD-13228_CPD-13614_NADP_NADPH; alcohol dehydrogenase [NAD(P)]; alcohol:NAD(P)+ oxidoreductase; aldehyde reductase (NADPH/NADH); retinal reductase; alcohol dehydrogenase [NAD(P)(+)]
EC numbers: 1.1.1.71 (alcohol dehydrogenase [NAD(P)(+)])
Source identifiers: ModelSEED rxn35982
MetaNetX MNXR181317
